N(4)-{beta-D-GlcNAc-(1->2)-alpha-D-Man-(1->3)-[alpha-D-Man-(1->3)-[alpha-D-Man-(1->6)]-alpha-D-Man-(1->6)]-beta-D-Man-(1->4)-beta-D-GlcNAc-(1->4)-beta-D-GlcNAc}-L-asparaginyl-[protein] (cpd42675) in ModelSEED biochemistry

Formed in:
- UDP-N-acetylglucosamine + N(4)-(alpha-D-Man-(1->3)-[alpha-D-Man-(1->3)-[alpha-D-Man-(1->6)]-alpha-D-Man-(1->6)]-beta-D-Man-(1->4)-beta-D-GlcNAc-(1->4)-beta-D-GlcNAc)-L-asparaginyl-[protein] (N-glucan mannose isomer 5A1,2) <=> UDP + H+ + N(4)-{beta-D-GlcNAc-(1->2)-alpha-D-Man-(1->3)-[alpha-D-Man-(1->3)-[alpha-D-Man-(1->6)]-alpha-D-Man-(1->6)]-beta-D-Man-(1->4)-beta-D-GlcNAc-(1->4)-beta-D-GlcNAc}-L-asparaginyl-[protein] (rxn48684)
Consumed in:
- 2 H2O + N(4)-{beta-D-GlcNAc-(1->2)-alpha-D-Man-(1->3)-[alpha-D-Man-(1->3)-[alpha-D-Man-(1->6)]-alpha-D-Man-(1->6)]-beta-D-Man-(1->4)-beta-D-GlcNAc-(1->4)-beta-D-GlcNAc}-L-asparaginyl-[protein] <=> 2 alpha-D-Mannose + N(4)-{beta-D-GlcNAc-(1->2)-alpha-D-Man-(1->3)-[alpha-D-Man-(1->6)]-beta-D-Man-(1->4)-beta-D-GlcNAc-(1->4)-beta-D-GlcNAc}-L-asparaginyl-[protein] (rxn54017)